MNXR191596: delphinidin 3-rutinoside 7-p-hydroxybenzoyl-(glucosyl)-glucosyltransferase

Reaction: delphinidin 3-O-rutinoside-7-O-(6-O-(4-O-(glucosyl)-oxybenzoyl)-glucoside) (MNXM1106806) + 4-hydroxybenzoate (MNXM164) + H(+) (MNXM1) = delphinidin 3-O-rutinoside-7-O-(6-O-(p-hydroxybenzoyl)-glucoside) (MNXM1106808) + 1-O-(4-hydroxybenzoyl)-beta-D-glucose (MNXM146047)
Mass and charge balanced.
Compounds:
- delphinidin 3-O-rutinoside-7-O-(6-O-(4-O-(glucosyl)-oxybenzoyl)-glucoside) (MNXM1106806; seedM:cpd33277), C46H54O28, charge 0, SMILES C[C@@H]1O[C@@H](OC[C@H]2O[C@@H](OC3=C(C4=CC(O)=C(O)C(O)=C4)OC4=CC(O[C@@H]5O[C@H](COC(=O)C6=CC=C(O[C@@H]7O[C@H](CO)[C@@H](O)[C@H](O)[C@H]7O)C=C6)[C@@H](O)[C@H](O)[C@H]5O)=CC(=O)C4=C3)[C@H](O)[C@@H](O)[C@@H]2O)[C@H](O)[C@H](O)[C@H]1O
- 4-hydroxybenzoate (MNXM164; chebi:17879), C7H5O3, charge -1, SMILES O=C([O-])C1=CC=C(O)C=C1
- H(+) (MNXM1; mnx:PROTON), H, charge 1, SMILES [H+]
- delphinidin 3-O-rutinoside-7-O-(6-O-(p-hydroxybenzoyl)-glucoside) (MNXM1106808; seedM:cpd35085), C40H44O23, charge 0, SMILES C[C@@H]1O[C@@H](OC[C@H]2O[C@@H](OC3=C(C4=CC(O)=C(O)C(O)=C4)OC4=CC(O[C@@H]5O[C@H](COC(=O)C6=CC=C(O)C=C6)[C@@H](O)[C@H](O)[C@H]5O)=CC(=O)C4=C3)[C@H](O)[C@@H](O)[C@@H]2O)[C@H](O)[C@H](O)[C@H]1O
- 1-O-(4-hydroxybenzoyl)-beta-D-glucose (MNXM146047; chebi:145301), C13H16O8, charge 0, SMILES O=C(O[C@@H]1O[C@H](CO)[C@@H](O)[C@H](O)[C@H]1O)C1=CC=C(O)C=C1

The same reaction in each source database:
- ModelSEED rxn45014 (delphinidin 3-rutinoside 7-p-hydroxybenzoyl-(glucosyl)-glucosyltransferase): 1-O-4-hydroxybenzoyl-beta-D-glucose + delphinidin 3-O-rutinoside-7-O-(6-O-(p-hydroxybenzoyl)-glucoside) = H+ + 4-Hydroxybenzoate + delphinidin 3-O-rutinoside-7-O-(6-O-(4-O-(glucosyl)-oxybenzoyl)-glucoside)
